biotin---[biotin carboxyl-carrier protein] ligase
EC 6.3.4.15
Class: Ligases > Forming carbon-nitrogen bonds > Other carbon-nitrogen ligases
Systematic name: biotin:apo-[carboxyl-carrier protein] ligase (AMP-forming)
Also called: birA (gene name); HLCS (gene name); HCS1 (gene name); biotin-[acetyl-CoA carboxylase] synthetase; biotin-[acetyl coenzyme A carboxylase] synthetase; acetyl coenzyme A holocarboxylase synthetase; acetyl CoA holocarboxylase synthetase; biotin:apocarboxylase ligase; Biotin holoenzyme synthetase; biotin:apo-[acetyl-CoA:carbon-dioxide ligase (ADP-forming)] ligase (AMP-forming); biotin---[acetyl-CoA-carboxylase] ligase

Reaction:
ATP + biotin + [biotin carboxyl-carrier protein]-L-lysine = AMP + diphosphate + [biotin carboxyl-carrier protein]-N6-biotinyl-L-lysine

Reactions in KEGG:
ATP + Biotin <=> Diphosphate + Biotinyl-5'-AMP (R01074)
Biotinyl-5'-AMP + Apo-[carboxylase] <=> AMP + Holo-[carboxylase] (R05145)
ATP + Biotin + Apo-[acetyl-CoA:carbon-dioxide ligase (ADP-forming)] <=> AMP + Diphosphate + [Acetyl-CoA:carbon-dioxide ligase (ADP-forming)] (R04562)

Substrates:
ATP; biotin; [biotin carboxyl-carrier protein]-L-lysine

Products:
AMP; diphosphate; [biotin carboxyl-carrier protein]-N6-biotinyl-L-lysine

Pathways:
Biotin metabolism (map00780)
Metabolic pathways (map01100)

Comment:
The enzyme biotinylates a biotin carboxyl-carrier protein that is part of an acetyl-CoA carboxylase complex, enabling its subsequent carboxylation by EC 6.3.4.14, biotin carboxylase. The carboxyl group is eventually transferred to acetyl-CoA by EC 2.1.3.15, acetyl-CoA carboxytransferase. In some organisms the carrier protein is part of EC 6.4.1.2, acetyl-CoA carboxylase.

Orthologs:
biotin---protein ligase (HLCS, K01942): human HLCS; budding yeast BPL1; Arabidopsis HCS2, HCS1
biotin---[acetyl-CoA-carboxylase] ligase / type III pantothenate kinase (birA-coaX, K01947)
BirA family transcriptional regulator, biotin operon repressor / biotin---[acetyl-CoA-carboxylase] ligase (birA, K03524): E. coli birA

History:
EC 6.3.4.15 created 1978, modified 2018
